Relations between molecules in a Homo sapiens pathway from PathBank.
Pathway Commons derived these pairs by rule from the database's reactions. Any PMIDs belong to those reactions, and may not test the pair.

Each of ATP1A1, ATP1A2, ATP1A3, ATP1A4, ATP1B1, ATP1B2, ATP1B3 catalyses a step that precedes the step catalysed by SCN5A, SCNN1A, SCNN1B, SCNN1D, SCNN1G [PMID 1309946, 1325650, 2430951, 2477373, 2559024, 2838329 and 51 more]; SLC12A1 [PMID 2430951, 2477373, 2559024, 2838329, 7629105, 8640224 and 17 more]; SLC12A3 [PMID 2430951, 2477373, 2559024, 2838329, 8528245, 8670281 and 16 more]; SLC12A6 [PMID 2430951, 2477373, 2559024, 2838329, 8663127, 8798450 and 20 more]; SLC1A1 [PMID 2430951, 2477373, 2559024, 2838329, 7521911, 7791878 and 22 more]; SLC38A4 [PMID 1348489, 1376926, 7534987, 8833915, 8954799, 9159180 and 12 more]; SLC3A2 [PMID 1348489, 1376926, 2430951, 2477373, 2559024, 2838329 and 31 more]; SLC6A20 [PMID 2430951, 2477373, 2559024, 2838329, 8798450, 8833915 and 16 more]; SLC7A6 [PMID 2430951, 2477373, 2559024, 2838329, 8798450, 8833915 and 16 more]; SLC7A7 [PMID 2430951, 2477373, 2559024, 2838329, 8798450, 8833915 and 19 more]; SNTA1, SNTB1, SNTB2.
CLCNKA catalyses a step that precedes the step catalysed by SLC12A1 [PMID 1315307, 1321750, 1379744, 1664410, 1849271, 2155780 and 51 more]; SLC12A3 [PMID 1315307, 1321750, 1379744, 1664410, 1849271, 2155780 and 51 more]; SLC6A20.
CLIC2 catalyses a step that precedes the step catalysed by SLC12A1, SLC12A3, SLC6A20.
FXYD2 catalyses a step that precedes the step catalysed by SCN5A, SCNN1A, SCNN1B, SCNN1D, SCNN1G [PMID 1309946, 1325650, 2430951, 2477373, 2559024, 2838329 and 51 more]; SLC12A1 [PMID 2430951, 2477373, 2559024, 2838329, 7629105, 8640224 and 11 more]; SLC12A3 [PMID 2430951, 2477373, 2559024, 2838329, 8528245, 8798450 and 11 more]; SLC12A6 [PMID 2430951, 2477373, 2559024, 2838329, 8663127, 8798450 and 13 more]; SLC1A1 [PMID 2430951, 2477373, 2559024, 2838329, 7521911, 7791878 and 18 more]; SLC38A4, SNTA1, SNTB1, SNTB2; SLC3A2, SLC7A7 [PMID 2430951, 2477373, 2559024, 2838329, 8798450, 8918259 and 13 more]; SLC6A20 [PMID 2430951, 2477373, 2559024, 2838329, 8798450, 8918259 and 9 more]; SLC7A6 [PMID 2430951, 2477373, 2559024, 2838329, 8798450, 8918259 and 9 more].
HCN4 catalyses a step that precedes the step catalysed by SCN5A, SCNN1A, SCNN1B, SCNN1D, SCNN1G, SLC12A3, SLC12A6, SLC1A1, SLC38A4, SLC3A2, SLC6A20, SLC7A6, SLC7A7, SNTA1, SNTB1, SNTB2; SLC12A1 [PMID 7629105, 8640224, 9023774, 9230439, 9355073, 9452476 and 55 more].
Each of SCN5A, SCNN1A, SCNN1B, SCNN1D, SCNN1G catalyses a step that precedes the step catalysed by ATP1A1, ATP1A2, ATP1A3, ATP1A4, ATP1B1, ATP1B2, ATP1B3, FXYD2 [PMID 1309946, 1325650, 2430951, 2477373, 2559024, 2838329 and 51 more]; HCN4.
SLC12A1 catalyses a step that precedes the step catalysed by ATP1A1, ATP1A2, ATP1A3, ATP1A4, ATP1B1, ATP1B2, ATP1B3 [PMID 2430951, 2477373, 2559024, 2838329, 7629105, 8640224 and 15 more]; CLCNKA [PMID 1315307, 1321750, 1379744, 1664410, 1849271, 2155780 and 49 more]; CLIC2; FXYD2 [PMID 2430951, 2477373, 2559024, 2838329, 7629105, 8640224 and 9 more]; HCN4 [PMID 7629105, 8640224, 9023774, 9230439, 9452476, 9831708 and 53 more]; SLC12A6 [PMID 7629105, 8640224, 8663127, 10187864, 10347194, 10600773 and 7 more].
SLC12A3 catalyses a step that precedes the step catalysed by ATP1A1, ATP1A2, ATP1A3, ATP1A4, ATP1B1, ATP1B2, ATP1B3 [PMID 2430951, 2477373, 2559024, 2838329, 8528245, 8670281 and 14 more]; CLCNKA [PMID 1315307, 1321750, 1379744, 1664410, 1849271, 2155780 and 49 more]; CLIC2, HCN4; FXYD2 [PMID 2430951, 2477373, 2559024, 2838329, 8528245, 8798450 and 9 more]; SLC12A6 [PMID 8528245, 8663127, 8670281, 8812482, 10187864, 10347194 and 7 more].
SLC12A6 catalyses a step that precedes the step catalysed by ATP1A1, ATP1A2, ATP1A3, ATP1A4, ATP1B1, ATP1B2, ATP1B3 [PMID 2430951, 2477373, 2559024, 2838329, 8663127, 8798450 and 19 more]; FXYD2 [PMID 2430951, 2477373, 2559024, 2838329, 8663127, 8798450 and 12 more]; HCN4; SLC12A1 [PMID 7629105, 8640224, 8663127, 9355073, 9585600, 10187864 and 8 more]; SLC12A3 [PMID 8528245, 8663127, 8670281, 8812482, 10187864, 10347194 and 8 more]; SLC6A20 [PMID 8663127, 10187864, 10347194, 10600773, 12657561, 12739168 and 6 more].
SLC1A1 catalyses a step that precedes the step catalysed by ATP1A1, ATP1A2, ATP1A3, ATP1A4, ATP1B1, ATP1B2, ATP1B3 [PMID 2430951, 2477373, 2559024, 2838329, 7521911, 7791878 and 19 more]; FXYD2 [PMID 2430951, 2477373, 2559024, 2838329, 7521911, 7791878 and 15 more]; HCN4.
SLC38A4 catalyses a step that precedes the step catalysed by ATP1A1, ATP1A2, ATP1A3, ATP1A4, ATP1B1, ATP1B2, ATP1B3 [PMID 1348489, 1376926, 7534987, 8833915, 8954799, 9159180 and 12 more]; FXYD2, HCN4.
SLC3A2 catalyses a step that precedes the step catalysed by ATP1A1, ATP1A2, ATP1A3, ATP1A4, ATP1B1, ATP1B2, ATP1B3 [PMID 1348489, 1376926, 2430951, 2477373, 2559024, 2838329 and 27 more]; FXYD2 [PMID 2430951, 2477373, 2559024, 2838329, 8798450, 8918259 and 9 more]; HCN4.
SLC6A20 catalyses a step that precedes the step catalysed by ATP1A1, ATP1A2, ATP1A3, ATP1A4, ATP1B1, ATP1B2, ATP1B3 [PMID 2430951, 2477373, 2559024, 2838329, 8798450, 8833915 and 15 more]; CLCNKA, CLIC2, HCN4; FXYD2 [PMID 2430951, 2477373, 2559024, 2838329, 8798450, 8918259 and 8 more]; SLC12A6 [PMID 8663127, 10187864, 10347194, 10600773, 12657561, 12739168 and 6 more].
SLC7A6 catalyses a step that precedes the step catalysed by ATP1A1, ATP1A2, ATP1A3, ATP1A4, ATP1B1, ATP1B2, ATP1B3 [PMID 2430951, 2477373, 2559024, 2838329, 8798450, 8833915 and 16 more]; FXYD2 [PMID 2430951, 2477373, 2559024, 2838329, 8798450, 8918259 and 9 more]; HCN4.
SLC7A7 catalyses a step that precedes the step catalysed by ATP1A1, ATP1A2, ATP1A3, ATP1A4, ATP1B1, ATP1B2, ATP1B3 [PMID 2430951, 2477373, 2559024, 2838329, 8798450, 8833915 and 15 more]; FXYD2 [PMID 2430951, 2477373, 2559024, 2838329, 8798450, 8918259 and 9 more]; HCN4.
Each of SNTA1, SNTB1, SNTB2 catalyses a step that precedes the step catalysed by ATP1A1, ATP1A2, ATP1A3, ATP1A4, ATP1B1, ATP1B2, ATP1B3, FXYD2, HCN4.
Each of ATP1A1, ATP1A2, ATP1A3, ATP1A4, ATP1B1, ATP1B2, ATP1B3 controls transport of the chemical sodium(1+) [PMID 2430951, 2477373, 2559024, 2838329, 8798450, 8918259 and 7 more]; potassium(1+) [PMID 2430951, 2477373, 2559024, 2838329, 8798450, 8833915 and 10 more].
CLCNKA controls transport of the chemical chloride [PMID 1315307, 1321750, 1379744, 1664410, 1849271, 2155780 and 47 more].
CLIC2 controls transport of the chemical chloride.
FXYD2 controls transport of the chemical potassium(1+), sodium(1+) [PMID 2430951, 2477373, 2559024, 2838329, 8798450, 8918259 and 7 more].
HCN4 controls transport of the chemical sodium(1+); potassium(1+) [PMID 9023774, 9230439, 9452476, 9831708, 10025409, 10219239 and 51 more].
Each of SCN5A, SCNN1A, SCNN1B, SCNN1D, SCNN1G controls transport of the chemical sodium(1+) [PMID 1309946, 1325650, 7720699, 8626462, 8987816, 9037075 and 38 more].
SLC12A1 controls transport of the chemical chloride, potassium(1+) [PMID 7629105, 8640224, 10617769, 12657561, 12739168]; sodium(1+) [PMID 7629105, 8640224].
SLC12A3 controls transport of the chemical chloride [PMID 8528245, 8670281, 8812482, 12739168]; sodium(1+) [PMID 8528245, 8812482].
SLC12A6 controls transport of the chemical chloride, potassium(1+) [PMID 8663127, 10187864, 10347194, 10600773, 12106695, 12368912 and 3 more].
SLC14A2 controls transport of the chemical urea [PMID 2490366, 7989337, 8063771, 8559252, 8647271, 8806637 and 14 more].
SLC1A1 controls transport of the chemical L-alpha-amino acid; sodium(1+) [PMID 7521911, 7791878, 7859077, 7914198, 9108121, 11242046 and 2 more].
SLC22A2 controls transport of the chemical organic cation.
SLC22A6 controls transport of the chemical furosemide, organic anion.
SLC38A4 controls transport of the chemical L-alpha-amino acid, sodium(1+).
Each of SLC3A1, SLC7A9 controls transport of the chemical L-cysteine.
SLC3A2 controls transport of the chemical L-alpha-amino acid, amino acid; sodium(1+) [PMID 9878049, 10903140].
SLC4A1 controls transport of the chemical hydrogencarbonate [PMID 2594752, 3015590, 7506871, 7530501, 7683425, 7923606 and 11 more].
SLC6A20 controls transport of the chemical chloride [PMID 15632147, 18195088, 18400692, 19184091, 19657969]; proline; sodium(1+) [PMID 15632147].
Each of SLC7A5, SLC7A8 controls transport of the chemical amino acid.
Each of SLC7A6, SLC7A7 controls transport of the chemical L-alpha-amino acid; sodium(1+) [PMID 9878049, 10903140].
Each of SNTA1, SNTB1, SNTB2 controls transport of the chemical sodium(1+).
Found in complexes with one another: ATP1A1, ATP1A2, ATP1A3, ATP1A4, ATP1B1, ATP1B2, ATP1B3, FXYD2 [PMID 14681455, 18075585, 19542013, 21228272, 25772291, 35803952 and 1 more].
Found in complexes with one another: SLC3A2, SLC7A5 [PMID 9751058, 14681455, 30867591, 33758168].
Found in complexes with one another: SLC3A2, SLC7A6 [PMID 10903140, 11311135, 14681455, 23940088, 36830670].
Found in complexes with one another: SLC3A2, SLC7A7 [PMID 9878049, 11311135, 14681455, 23940088, 36830670].
Found in complexes with one another: SLC3A2, SLC7A8 [PMID 11507094, 14681455, 33758168, 36310334].
Found in complexes with one another: SCNN1A, SCNN1B, SCNN1D, SCNN1G [PMID 7499195, 12136275, 14681455, 15821171, 16423824, 21775436 and 1 more].
Found in complexes with one another: SLC3A1, SLC7A9 [PMID 14681455, 32494597, 32817565].

Genes (36): ATP1A1, ATP1A2, ATP1A3, ATP1A4, ATP1B1, ATP1B2, ATP1B3, CLCNKA, CLIC2, FXYD2, HCN4, SCN5A, SCNN1A, SCNN1B, SCNN1D, SCNN1G, SLC12A1, SLC12A3, SLC12A6, SLC14A2, SLC1A1, SLC22A2, SLC22A6, SLC38A4, SLC3A1, SLC3A2, SLC4A1, SLC6A20, SLC7A5, SLC7A6, SLC7A7, SLC7A8, SLC7A9, SNTA1, SNTB1, SNTB2
Small molecules (12): L-alpha-amino acid; L-cysteine; amino acid; chloride; furosemide; hydrogencarbonate; organic anion; organic cation; potassium(1+); proline; sodium(1+); urea

Pathway: Furosemide Action Pathway